MNXR206105: reaction in the MetaNetX namespace

Reaction: PMF (MNXM01) [side 1] + Metronidazole Beta-D-Glucuronide (MNXM1560684) [side 1] = PMF (MNXM01) [side 2] + Metronidazole Beta-D-Glucuronide (MNXM1560684) [side 2]
Mass and charge balanced. Transport between compartments.
Compounds:
- PMF (MNXM01; mnx:PMF), H, charge 1, SMILES [H+]
- Metronidazole Beta-D-Glucuronide (MNXM1560684; vmhM:mtz_glc), C12H16N3O9, charge -1, SMILES CC1=NC=C([N+](=O)[O-])N1CCO[C@H]1O[C@@H](C(=O)[O-])[C@@H](O)[C@@H](O)[C@@H]1O

The same reaction in each source database:
- VMH MTZ_GLCt2: h [extracellular] + Metronidazole Beta-D-Glucuronide [extracellular] => h [cytosol] + Metronidazole Beta-D-Glucuronide [cytosol]
- VMH MTZ_GLCt2pp: h [periplasm] + Metronidazole Beta-D-Glucuronide [periplasm] => h [cytosol] + Metronidazole Beta-D-Glucuronide [cytosol]
